Type: synthetic organic

Targets:
1. D4 receptor [Drd4] (antagonist; pKi 8.7; rat; PMID 15448188)
2. D4 receptor [DRD4] (antagonist; pKi 8.9; human; PMID 9098699)

Ligand: sonepiprazole